Organism: Homo sapiens
Source: DisGeNet, disease

Members (4):
1. ADCYAP1, EDN1, NGF, TRPA1

Category: Overactive Bladder